Candidate Homo sapiens genes, from OCR of the figure and alias matching: NPR1

Caption: Interplays among classic and peptide hormones in senescence regulation. CK inhibits ABA biogenesis and ABA represses CK content through elevating expression of OsCKX11. GA treatment inhibits the increase of ABA content during leaf senescence. CLE14 is induced by ABA, JA, and SA, and CLE14 act as a “brake signal” to these hormones-induced leaf senescence though repressing ROS level. CLE41/42/44 delay leaf senescence by antagonizing with ethylene signaling pathway. Ethylene promotes SL biosynthesis via inducing expression of MAX3 and MAX4 during senescence, so ethylene and SL coordinately regulate leaf senescence. Phytohormone ABA and the core component of ethylene, EIN2, induce the expression of NAP, a positive regulator of leaf senescence. Conversely, NAP increases ABA biosynthesis through inducing expression of AAO3. JA-induced leaf senescence is dependent on EIN2. WRKY57 is a negative regulator of JA-induced leaf senescence. JA inhibits accumulation of WRKY57 protein and auxin promotes WRKY57, so that WRKY57 acts as an integrator of JA and auxin. Besides, the repressors of JA and auxin signaling pathway, JAZ4/8 and IAA29 both interact with WRKY57, which may be another regulatory level of interplay between JA and auxin. Ethylene and SA synergistically accelerate leaf senescence through interaction of NPR1 and EIN3 and a concomitant promotion of SAGs expression. SA represses the JA-inducible protein ESR, and ESR inhibits the functions of WRKY53, a positive regulator of leaf senescence. Furthermore, JA reduces the expression of WRKY53 and SA induces WRKY53 oppositely. Thus, ESR and WRKY53 are integrators of antagonism between JA and SA in leaf senescence. Moreover, low concentration of SA can alleviate JA-induced leaf senescence. Generally, hormones presented in green ellipses including CK, auxin, GA, CLE41/42/44, and CLE14 delay leaf senescence (bold green symbol). Hormones in orange ellipses including ABA, SL, ethylene, JA, and SA promote leaf senescence (bold orange arrow).
Paper: New Advances in the Regulation of Leaf Senescence by Classical and Peptide Hormones. Peixin Huang, et al. Front Plant Sci. 2022;13:923136. PMC9274171, F2
Pathway figure: New Advances in the Regulation of Leaf Senescence by Classical and Peptide Hormones
